# Pcdhb2
Organism: Mus musculus

Ligands in cell-cell communication lists:
1. Pcdhb2: listed by CellChatDB v2, ConnectomeDB2025; PCDH signalling; cell-cell contact; PMID 35253643, 32694982, 25171406